Pathway figure: Rho-Kinase as a Therapeutic Target for Nonalcoholic Fatty Liver Diseases
Paper: Rho-Kinase as a Therapeutic Target for Nonalcoholic Fatty Liver Diseases. Inês Sousa-Lima, et al. Diabetes Metab J. 2021 Sep;45(5):655-674. PMC8497927, F2
Possible Homo sapiens genes, matched automatically to the figure's text: ROCK1, PRKAA1, PRKAA2, PRKAB1, PRKAB2, PRKAG1, PRKAG2, PRKAG3, GNA12, GNA13, MTG1, GNAO1, GNAI1, GNAI2, GNAI3, GNAT1, GNAT2, GNAT3, GNAZ, GNAS, GNAL, GNAQ, GNA11, GNA14, GNA15, CNR1, NR1H3, GPR162, SCD, ACACA, BMS1, ACACB, FAS, FASN

Caption: Role of Rho-associated coiled-coil-containing kinase (ROCK1) in the development of nonalcoholic fatty liver disease (NAFLD). High-fat feeding increases endocannabinoids 2-arachidonoylglycerol and anandamide levels produced from hepatic stellate cells of the liver. Endocannabinoids stimulate ROCK1 activity via cannabinoid receptor type 1 (CB1), which inhibits AMP-activated protein kinase (AMPK) activity. Suppressed AMPK activity then drives the sterol regulatory element-binding protein 1c (SREBP1c)-mediated lipogenic program, leading to a rise of lipid accumulation. NAFLD ultimately develops with the progression of obesity. On the other hand, it is hypothesized that activated ROCK1 binds to liver X receptor (LXRα) and may prompt the lipogenic pathway through SREBP1c. As an early event of ROCK1 signaling, CB1-mediated Gα12 (or Gαs) activation could be an initial step for ROCK1-dependent de novo lipogenesis. GTP, guanosine triphosphate; FAS, fatty acid synthase; SCD1, stearoyl-CoA desaturase-1; ACC, acetyl-CoA carboxylase.
